Fatty acid metabolism in Elaeis guineensis var. tenera (Oil palm)

Class: Lipid metabolism

Member: Stearoyl-[acyl-carrier-protein] 9-desaturase, chloroplastic, UniProt O24428, EC 1.14.19.2
  octadecanoyl-[ACP] + 2 reduced [2Fe-2S]-[ferredoxin] + O2 + 2 H(+) = (9Z)-octadecenoyl-[ACP] + 2 oxidized [2Fe-2S]-[ferredoxin] + 2 H2O [RHEA:11776]
  Cofactors: Fe(2+)
  Location: Plastid, chloroplast. Plastid
